MNXR153395: (2E,6E)-farnesyl-diphosphate:isopentenyl-diphosphate farnesyltranstransferase (adding 7 isopentenyl units)

Reaction: 7 diphosphate + di-trans,poly-cis-decaprenyl diphosphate = (2E,6E)-farnesyl diphosphate + 7 isopentenyl diphosphate
Mass and charge balanced.
Compounds:
- diphosphate (MNXM11; chebi:33019), HO7P2, charge -3, SMILES [H]OP(=O)([O-])OP(=O)([O-])[O-]
- di-trans,poly-cis-decaprenyl diphosphate (MNXM1371343; metacycM:CPD-9452), C50H81O7P2, charge -3, SMILES CC(C)=CCC/C(C)=C/CC/C(C)=C/CC/C(C)=C\CC/C(C)=C\CC/C(C)=C\CC/C(C)=C\CC/C(C)=C\CC/C(C)=C\CC/C(C)=C\COP(=O)([O-])OP(=O)([O-])[O-]
- (2E,6E)-farnesyl diphosphate (MNXM1363833; chebi:175763), C15H25O7P2, charge -3, SMILES CC(C)=CCC/C(C)=C/CC/C(C)=C/COP(=O)([O-])OP(=O)([O-])[O-]
- isopentenyl diphosphate (MNXM83; chebi:128769), C5H9O7P2, charge -3, SMILES C=C(C)CCOP(=O)([O-])OP(=O)([O-])[O-]
EC numbers: 2.5.1.87 (ditrans,polycis-polyprenyl diphosphate synthase [(2E,6E)-farnesyl diphosphate specific]); 2.5.1.91 (all-trans-decaprenyl-diphosphate synthase)

The same reaction in each source database:
- MetaCyc RXN-21509: (2E,6E)-farnesyl diphosphate + 7 3-methylbut-3-en-1-yl diphosphate => di-trans,poly-cis-decaprenyl diphosphate + 7 diphosphate
- ModelSEED rxn10785 ((2E,6E)-farnesyl-diphosphate:isopentenyl-diphosphate farnesyltranstransferase (adding 7 isopentenyl units); R09249; all-trans-decaprenyl-diphosphate synthase; decaprenyl pyrophosphate synthetase; decaprenyl synthase; decaprenyl-diphosphate synthase; polyprenylpyrophosphate synthetase; terpenoidallyltransferase; terpenyl pyrophosphate synthetase; trans-prenyltransferase): 7 Isopentenyldiphosphate + Farnesyldiphosphate = 7 PPi + 7 H+ + all trans Decaprenyl diphosphate
